Kinetic measurements of one enzymatic reaction
Homo sapiens: unspecific monooxygenase (EC 1.14.14.1). Source: The participation of human hepatic P450 isoforms, flavin-containing monooxygenases and aldehyde oxidase in the biotransformation of the insecticide fenthion (PMID 18845175).
  - forward direction; tissue liver; cofactor Mg2+; rate law Michaelis-Menten; pH 7.4, 37 °C; concentration(NADPH) 0.001 M, concentration(Mg2+) 0.002 M, Vmax 7.5e-09 ± 8.333e-10 mol s^-1 g^-1, concentration(Fenthion) 1e-06 to 0.0005 M, concentration(unknown compound) 1 mg/ml, Vmax/Km(Fenthion) 0.0002833 l g^-1 s^-1, Km(Fenthion) 2.7e-05 ± 8e-06 M
  - forward direction; tissue liver; cofactor Mg2+; rate law Michaelis-Menten; pH 7.4, 37 °C; concentration(Fenthion) 1e-06 to 0.0005 M, Km(Fenthion) 1.5e-05 ± 3e-06 M, Vmax 9.333e-09 ± 3.333e-10 mol s^-1 g^-1, concentration(Mg2+) 0.002 M, concentration(NADPH) 0.001 M, Vmax/Km(Fenthion) 0.0006667 l g^-1 s^-1, concentration(unknown compound) 1 mg/ml
  - forward direction; tissue liver; cofactor Mg2+; rate law Michaelis-Menten; pH 7.4, 37 °C; Vmax 1.083e-08 ± 8.333e-10 mol s^-1 g^-1, concentration(Fenthion) 1e-06 to 0.0005 M, concentration(unknown compound) 1 mg/ml, concentration(NADPH) 0.001 M, Km(Fenthion) 4.5e-05 ± 8e-06 M, concentration(Mg2+) 0.002 M, Vmax/Km(Fenthion) 0.0002333 l g^-1 s^-1
  - forward direction; tissue liver; cofactor Mg2+; rate law Michaelis-Menten; pH 7.4, 37 °C; concentration(unknown compound) 1 mg/ml, Vmax/Km(Fenthion) 0.0001667 l g^-1 s^-1, concentration(NADPH) 0.001 M, concentration(Fenthion) 1e-06 to 0.0005 M, Km(Fenthion) 3.8e-05 ± 3e-06 M, concentration(Mg2+) 0.002 M, Vmax 8.667e-09 ± 3.333e-10 mol s^-1 g^-1
  - forward direction; tissue liver; cofactor Mg2+; rate law Michaelis-Menten; pH 7.4, 37 °C; concentration(Fenthion) 1e-06 to 0.0005 M, Km(Fenthion) 1.5e-05 ± 2e-06 M, Vmax 9.833e-09 ± 5e-10 mol s^-1 g^-1, concentration(unknown compound) 1 mg/ml, Vmax/Km(Fenthion) 0.0006667 l g^-1 s^-1, concentration(Mg2+) 0.002 M, concentration(NADPH) 0.001 M
Homo sapiens: unspecific monooxygenase (EC 1.14.14.1), CYP1A1 (P04798). Source: The participation of human hepatic P450 isoforms, flavin-containing monooxygenases and aldehyde oxidase in the biotransformation of the insecticide fenthion (PMID 18845175).
  - forward direction; tissue liver; cofactor Mg2+; recombinant; pH 7.4, 37 °C; Vmax 0.115 ± 0.005 mol s^-1 mol^-1, Km(Fenthion) 8e-06 ± 1e-06 M, Vmax/Km(Fenthion) 1.5e+04 M^-1 s^-1, Vmax/Km(Fenthion) 0.0015 l g^-1 s^-1, concentration(Mg2+) 0.002 M, concentration(NADPH) 0.001 M, concentration(Fenthion) 5e-07 to 0.0001 M, concentration(unknown compound) 5e-08 M
Homo sapiens: unspecific monooxygenase (EC 1.14.14.1), CYP1A2 (P05177). Source: The participation of human hepatic P450 isoforms, flavin-containing monooxygenases and aldehyde oxidase in the biotransformation of the insecticide fenthion (PMID 18845175).
  - forward direction; tissue liver; cofactor Mg2+; recombinant; pH 7.4, 37 °C; Vmax/Km(Fenthion) 0.0065 l g^-1 s^-1, concentration(Mg2+) 0.002 M, concentration(unknown compound) 5e-08 M, concentration(NADPH) 0.001 M, Vmax 0.065 ± 0.003333 mol s^-1 mol^-1, Vmax/Km(Fenthion) 3e+04 M^-1 s^-1, Km(Fenthion) 2.2e-06 ± 4e-07 M, concentration(Fenthion) 5e-07 to 0.0001 M
Homo sapiens: unspecific monooxygenase (EC 1.14.14.1), CYP3A4 (P08684). Source: The participation of human hepatic P450 isoforms, flavin-containing monooxygenases and aldehyde oxidase in the biotransformation of the insecticide fenthion (PMID 18845175).
  - forward direction; tissue liver; cofactor Mg2+; recombinant; pH 7.4, 37 °C; Vmax/Km(Fenthion) 833.3 M^-1 s^-1, concentration(Mg2+) 0.002 M, Vmax 0.1 ± 0.01667 mol s^-1 mol^-1, Km(Fenthion) 0.000131 ± 2.2e-05 M, concentration(unknown compound) 5e-08 M, Vmax/Km(Fenthion) 0.0001667 l g^-1 s^-1, concentration(Fenthion) 5e-07 to 0.0001 M, concentration(NADPH) 0.001 M
Homo sapiens: unspecific monooxygenase (EC 1.14.14.1), CYP2C9 (P11712). Source: The participation of human hepatic P450 isoforms, flavin-containing monooxygenases and aldehyde oxidase in the biotransformation of the insecticide fenthion (PMID 18845175).
  - forward direction; tissue liver; cofactor Mg2+; recombinant; pH 7.4, 37 °C; Vmax/Km(Fenthion) 0.0015 l g^-1 s^-1, Km(Fenthion) 6e-06 ± 1e-06 M, Vmax 0.02667 ± 0.001667 mol s^-1 mol^-1, concentration(Fenthion) 5e-07 to 0.0001 M, concentration(unknown compound) 5e-08 M, Vmax/Km(Fenthion) 4167 M^-1 s^-1, concentration(NADPH) 0.001 M, concentration(Mg2+) 0.002 M
Homo sapiens: unspecific monooxygenase (EC 1.14.14.1), CYP2B6 (P20813). Source: The participation of human hepatic P450 isoforms, flavin-containing monooxygenases and aldehyde oxidase in the biotransformation of the insecticide fenthion (PMID 18845175).
  - forward direction; tissue liver; cofactor Mg2+; recombinant; pH 7.4, 37 °C; Vmax/Km(Fenthion) 3500 M^-1 s^-1, Km(Fenthion) 1e-05 ± 3e-06 M, concentration(unknown compound) 5e-08 M, concentration(Fenthion) 5e-07 to 0.0001 M, concentration(NADPH) 0.001 M, Vmax/Km(Fenthion) 0.0003333 l g^-1 s^-1, concentration(Mg2+) 0.002 M, Vmax 0.03333 ± 0.003333 mol s^-1 mol^-1
Homo sapiens: unspecific monooxygenase (EC 1.14.14.1), FMO3 (P31513). Source: The participation of human hepatic P450 isoforms, flavin-containing monooxygenases and aldehyde oxidase in the biotransformation of the insecticide fenthion (PMID 18845175).
  - forward direction; tissue liver; cofactor Mg2+; recombinant; pH 7.4, 37 °C; concentration(Fenthion) 1e-06 to 0.0003 M, Vmax 1.833e-08 ± 1.667e-09 mol s^-1 g^-1, concentration(unknown compound) 0.05 to 0.1 mg/ml, concentration(Mg2+) 0.002 M, Vmax/Km(Fenthion) 0.0004833 l g^-1 s^-1, Km(Fenthion) 3.9e-05 ± 1.7e-05 M, concentration(NADPH) 0.001 M
Homo sapiens: unspecific monooxygenase (EC 1.14.14.1), CYP2C19 (P33261). Source: The participation of human hepatic P450 isoforms, flavin-containing monooxygenases and aldehyde oxidase in the biotransformation of the insecticide fenthion (PMID 18845175).
  - forward direction; tissue liver; cofactor Mg2+; recombinant; pH 7.4, 37 °C; concentration(unknown compound) 5e-08 M, Vmax/Km(Fenthion) 0.0075 l g^-1 s^-1, concentration(Mg2+) 0.002 M, concentration(Fenthion) 5e-07 to 0.0001 M, Km(Fenthion) 4.4e-06 ± 4e-07 M, Vmax 0.1267 ± 0.003333 mol s^-1 mol^-1, concentration(NADPH) 0.001 M, Vmax/Km(Fenthion) 2.833e+04 M^-1 s^-1
Homo sapiens: unspecific monooxygenase (EC 1.14.14.1), FMO5 (P49326). Source: The participation of human hepatic P450 isoforms, flavin-containing monooxygenases and aldehyde oxidase in the biotransformation of the insecticide fenthion (PMID 18845175).
  - forward direction; tissue liver; cofactor Mg2+; recombinant; pH 7.4, 37 °C; Km(Fenthion) 0.000249 ± 4.7e-05 M, concentration(Fenthion) 1e-06 to 0.0003 M, Vmax/Km(Fenthion) 1.667e-05 l g^-1 s^-1, concentration(Mg2+) 0.002 M, concentration(unknown compound) 0.05 to 0.1 mg/ml, concentration(NADPH) 0.001 M, Vmax 4.5e-09 ± 5e-10 mol s^-1 g^-1
Homo sapiens: unspecific monooxygenase (EC 1.14.14.1), FMO1 (Q01740). Source: The participation of human hepatic P450 isoforms, flavin-containing monooxygenases and aldehyde oxidase in the biotransformation of the insecticide fenthion (PMID 18845175).
  - forward direction; tissue liver; cofactor Mg2+; recombinant; pH 7.4, 37 °C; concentration(unknown compound) 0.05 to 0.1 mg/ml, concentration(NADPH) 0.001 M, concentration(Fenthion) 1e-06 to 0.0003 M, concentration(Mg2+) 0.002 M, Vmax 2.367e-07 ± 1.333e-08 mol s^-1 g^-1, Km(Fenthion) 2.7e-06 ± 6e-07 M, Vmax/Km(Fenthion) 0.08833 l g^-1 s^-1

Reaction: H+ + NADPH + O2 + Fenthion <-> H2O + NADP+ + Fenthion-sulfoxide (SABIO-RK)
MetaNetX Reaction: MNXR132546